Reaction: S-adenosyl-L-homocysteine (MNXM1102167) + (E)-isomethyleugenol (MNXM1108234) + H(+) (MNXM1) = (S)-S-adenosyl-L-methionine (MNXM1363766) + isoeugenol (MNXM1368860)
Mass and charge balanced.
Compounds:
- S-adenosyl-L-homocysteine (MNXM1102167; chebi:57856), C14H20N6O5S, charge 0, SMILES NC1=NC=NC2=C1N=CN2[C@@H]1O[C@H](CSCC[C@H]([NH3+])C(=O)[O-])[C@@H](O)[C@H]1O
- (E)-isomethyleugenol (MNXM1108234; chebi:6877), C11H14O2, charge 0, SMILES C/C=C/C1=CC=C(OC)C(OC)=C1
- H(+) (MNXM1; mnx:PROTON), H, charge 1, SMILES [H+]
- (S)-S-adenosyl-L-methionine (MNXM1363766; chebi:142094), C15H23N6O5S, charge 1, SMILES C[S@@+](CC[C@H]([NH3+])C(=O)[O-])C[C@H]1O[C@@H](N2C=NC3=C2N=CN=C3N)[C@H](O)[C@@H]1O
- isoeugenol (MNXM1368860; chebi:18224), C10H12O2, charge 0, SMILES CC=CC1=CC(OC)=C(O)C=C1

The same reaction in each source database:
- SABIO-RK: S-Adenosyl-L-methionine + Isoeugenol = S-Adenosyl-L-homocysteine + Methylisoeugenol

Names: (iso)eugenol O-methyltransferase
EC numbers: 2.1.1.146 ((iso)eugenol O-methyltransferase)
Source identifiers: SABIO-RK 9049
MetaNetX MNXR195994
